Organism: Saccharomyces cerevisiae S288C
EC: 5.3.3.8
Location: Peroxisome.
General function: Involved in catalytic activity
Specific function: Essential for the beta oxidation of unsaturated fatty acids

## Pathways
Fatty acid metabolism (PW002460); Fatty acid metabolism (ec00071)

## Metabolites
(2E)-Dodecenoyl-CoA; 3Z-dodecenoyl-CoA

## Gene Ontology
Function: catalytic activity
Process: metabolic process

## References
PMID 9837886, PMID 9169871, PMID 10381339, PMID 10944342, PMID 11302517, PMID 11399063, PMID 14741345

Protein: 3,2-trans-enoyl-CoA isomerase (ECI1, YLR284C, UniProt Q05871); also called Delta(3),Delta(2)-enoyl-CoA isomerase, D3,D2-enoyl-CoA isomerase, Dodecenoyl-CoA isomerase